Curated chemical-gene interactions, Comparative Toxicogenomics Database
Organism: Homo sapiens

The compound results in decreased expression of mRNA:
- ALDH1A1, ALDH16A1, ALDH4A1, ITGB4, NANOG, S100A6, SOX12, SOX2 (PMID 37994574)

The compound results in decreased expression of protein:
- ALDH1A1, NANOG, SOX2 (PMID 37994574)

Interactions in context:
- CYP4Z1 protein inhibits the reaction [the compound results in decreased expression of ALDH1 protein] (PMID 37994574)
- the compound results in decreased stability of and results in increased degradation of CYP4Z1 protein (PMID 37994574)
- benzyloxycarbonylleucyl-leucyl-leucine aldehyde inhibits the reaction [the compound results in decreased stability of and results in increased degradation of CYP4Z1 protein] (PMID 37994574)
- CYP4Z1 protein inhibits the reaction [the compound results in decreased expression of NANOG protein] (PMID 37994574)
- CYP4Z1 protein inhibits the reaction [the compound results in decreased expression of SOX2 protein] (PMID 37994574)
- the compound inhibits the reaction [SLC22A2 protein results in increased uptake of 4-(4-dimethylaminostyryl)-1-methylpyridinium] (PMID 21599003)

Effects on cell and tissue processes:
- the compound results in increased negative regulation of cell migration, in MCF-7 Cells, MDA-MB-231 Cells (PMID 37994574)
- CYP4Z1 protein inhibits the reaction [the compound results in increased negative regulation of cell migration], in MCF-7 Cells, MDA-MB-231 Cells (PMID 37994574)

Compound: 1-benzylimidazole (MeSH C017062)
